Operon: yraI to yraJ operon
Species: Bacillus subtilis 168
Database: SubtiWiki

Genes in order:
1. yraI (BSU_26930): unknown
2. yraJ (BSU_26920): unknown
